MNXR192571: inositol-hexakisphosphate 5-kinase

Reaction: 1D-myo-inositol 1,3,4,5,6-pentakisphosphate + 11 H(+) + ATP = Diphosphoinositol tetrakisphosphate + ADP
Mass and charge balanced.
Compounds:
- 1D-myo-inositol 1,3,4,5,6-pentakisphosphate (MNXM1104075; chebi:57733), C6H7O21P5, charge -10, SMILES O=P([O-])([O-])O[C@@H]1[C@@H](OP(=O)([O-])[O-])[C@H](OP(=O)([O-])[O-])[C@H](O)[C@H](OP(=O)([O-])[O-])[C@H]1OP(=O)([O-])[O-]
- H(+) (MNXM1; mnx:PROTON), H, charge 1, SMILES [H+]
- ATP (MNXM3; chebi:30616), C10H12N5O13P3, charge -4, SMILES NC1=NC=NC2=C1N=CN2[C@@H]1O[C@H](COP(=O)([O-])OP(=O)([O-])OP(=O)([O-])[O-])[C@@H](O)[C@H]1O
- Diphosphoinositol tetrakisphosphate (MNXM1364234; chebi:187038), C6H18O24P6, charge 0, SMILES O=P(O)(O)OC1C(OP(=O)(O)O)C(OP(=O)(O)O)C(OP(=O)(O)O)C(OP(=O)(O)O)C1OP(=O)(O)O
- ADP (MNXM40333; chebi:456216), C10H12N5O10P2, charge -3, SMILES NC1=NC=NC2=C1N=CN2[C@@H]1O[C@H](COP(=O)([O-])OP(=O)([O-])[O-])[C@@H](O)[C@H]1O
EC numbers: 2.7.4.21 (inositol-hexakisphosphate 5-kinase)

The same reaction in each source database:
- SABIO-RK 14290: ATP + 1D-myo-Inositol 1,3,4,5,6-pentakisphosphate = ADP + Diphosphoinositol tetrakisphosphate
